Organisms with evidence: Pseudomonas simiae, Homo sapiens, Enterococcus faecalis, Clostridium kluyveri, Cupriavidus necator, Metallosphaera sedula, Escherichia coli str. K-12 substr. MG1655, Cereibacter sphaeroides, Clostridium acetobutylicum ATCC 824, Methylibium petroleiphilum PM1, Saccharomyces cerevisiae, Arabidopsis thaliana, Methanothermococcus thermolithotrophicus, Mycosarcoma maydis, Haloferax volcanii, Saccharolobus solfataricus, Thermoplasma acidophilum, Methanocaldococcus jannaschii, Methanosarcina mazei Go1, Saccharolobus shibatae, Halobacterium salinarum NRC-1
Source: MetaCyc
The source copy stores no step order; order and directions below are inferred from shared metabolites.

Steps:
1. 2 acetyl-CoA <=> acetoacetyl-CoA + coenzyme A (EC 2.3.1.16, 2.3.1.9)
   enzyme: acetyl-CoA C-acetyltransferase [Pseudomonas simiae], encoded by PS417_10515 (A0A1N7U0F8)
   enzyme: acetyl-CoA acetyltransferase [Homo sapiens], encoded by ACAT1 (P24752); activated by Na+ (allosteric), K+ (allosteric)
   enzyme: acetyl-CoA C-acetyltransferase [Enterococcus faecalis], encoded by mvaE (Q9FD70); inhibited by coenzyme A (competitive)
   enzyme: acetyl-CoA acetyltransferase [Clostridium kluyveri], encoded by thlA1 (A5N3I5); cofactors: L-selenomethionine
   enzyme: acetyl-CoA C-acetyltransferase, gene not recorded (protein acetyl-CoA C-acetyltransferase monomer)
   enzyme: acetyl-CoA acetyltransferase [Cupriavidus necator], encoded by phbA (H16_A1438)
   enzyme: acetyl-CoA C-acetyltransferase [Cupriavidus necator], encoded by bktB (H16_A1445)
   enzyme: acetoacetyl-CoA β-ketothiolase [Metallosphaera sedula], encoded by Msed_0656 (A4YEH9)
   enzyme: acetoacetyl-CoA thiolase, gene not recorded
   enzyme: acetyl-CoA acetyltransferase [Escherichia coli], encoded by atoB (b2224); inhibited by acetoacetyl-CoA; located in cytosol
   enzyme: acetyl-CoA acetyltransferase [Cereibacter sphaeroides], encoded by phaA (Q3IZW1)
   enzyme: acetyl-CoA acetyltransferase [Homo sapiens], encoded by ACAT2 (Q9BWD1)
   enzyme: acetyl-CoA acetyltransferase [Clostridium acetobutylicum], encoded by thl (CA_C2873); inhibited by iodoacetamide, 5,5'-dithio-bis-2-nitrobenzoate, coenzyme A (competitive), ATP, butanoyl-CoA; located in cytosol
   enzyme: acetyl-CoA C-acetyltransferase [Methylibium petroleiphilum PM1], encoded by Mpe_A3367 (A2SL81)
   enzyme: acetyl-CoA acetyltransferase [Saccharomyces cerevisiae], encoded by ERG10 (YPL028W); located in cytoplasm
   enzyme: acetyl-CoA acetyltransferase [Arabidopsis thaliana], encoded by AACT2, AACT1
   enzyme: acetyl-CoA acetyltransferase [Methanothermococcus thermolithotrophicus], encoded by mvaE (A0A384E138)
2. acetoacetyl-CoA + H2O + acetyl-CoA <=> H+ + coenzyme A + (S)-3-hydroxy-3-methylglutaryl-CoA (EC 2.3.3.10)
   enzyme: hydroxymethylglutaryl-CoA synthase [Homo sapiens], encoded by HMGCS1 (Q01581), HMGCS2 (P54868)
   enzyme: hydroxymethylglutaryl-CoA synthase [Enterococcus faecalis], encoded by mvaS (Q9FD71); cofactors: Mg2+
   enzyme: hydroxymethyl glutaryl-CoA synthase [Ustilago maydis], encoded by Hcs1 (UMAG_05362)
   enzyme: hydroxymethylglutaryl-CoA synthase [Saccharomyces cerevisiae], encoded by hmgS (YML126C); inhibited by Cd2+, 2-bromoacetyl CoA, acetoacetyl-CoA (competitive), (S)-3-hydroxy-3-methylglutaryl-CoA (competitive), phenylarsenious oxide, coenzyme A, N-ethylmaleimide, p-chloromercuribenzoate, arsenite
   enzyme: hydroxymethylglutaryl CoA synthase [Arabidopsis thaliana], encoded by BAP1 (At4g11820)
   enzyme: hydroxymethylglutaryl-CoA synthase [Haloferax volcanii], encoded by hmgB (HVO_2419)
   enzyme: hydroxymethylglutaryl-CoA synthase [Methanothermococcus thermolithotrophicus], encoded by hmgS (A0A384E143)
3. 2 H+ + 2 NADPH + (S)-3-hydroxy-3-methylglutaryl-CoA <=> 2 NADP+ + coenzyme A + (R)-mevalonate (EC 1.1.1.34)
   enzyme: 3-hydroxy-3-methylglutaryl-coenzyme A reductase [Homo sapiens], encoded by HMGCR (P04035); inhibited by cholesterol
   enzyme: 3-hydroxy-3-methylglutaryl-CoA reductase [Saccharomyces cerevisiae], encoded by HMG1 (YML075C); inhibited by ergosterol; located in membrane
   enzyme: 3-hydroxy-3-methylglutaryl-coenzyme A reductase [Sulfolobus solfataricus], encoded by hmgA (SSO0531)
   enzyme: 3-hydroxy-3-methylglutaryl coenzyme A reductase [Arabidopsis thaliana], encoded by HMG1 (At1g76490)
   enzyme: hydroxymethylglutaryl-CoA reductase [Enterococcus faecalis], encoded by mvaE (Q9FD70); inhibited by fluvastatin (competitive)
   enzyme: 3-hydroxy-3methylglutary-CoA reductase [Saccharomyces cerevisiae], encoded by HMG2 (YLR450W); inhibited by ergosterol; located in membrane
   enzyme: 3-hydroxy-3methylglutary-CoA reductase [Thermoplasma acidophilum], encoded by mvaA (Q9C4N0)
   enzyme: 3-hydroxy-3methylglutary-CoA reductase [Haloferax volcanii], encoded by hmgA (HVO_2583)
   enzyme: 3-hydroxy-3methylglutary-CoA reductase [Methanothermococcus thermolithotrophicus], encoded by hmgA (A0A4V8GZY0)
4. (R)-mevalonate + ATP <=> H+ + (R)-5-phosphomevalonate + ADP (EC 2.7.1.36)
   enzyme: mevalonate kinase [Methanocaldococcus jannaschii], encoded by mvk (MJ1087)
   enzyme: mevalonate kinase, gene not recorded
   enzyme: mevalonate kinase [Methanosarcina mazei], encoded by mvk (Q8PW39)
   enzyme: mevalonate kinase [Saccharomyces cerevisiae], encoded by ERG12 (YMR208W); located in cytoplasm
   enzyme: mevalonate kinase [Arabidopsis thaliana], encoded by MVK (At5g27450)
   enzyme: mevalonate kinase [Homo sapiens], encoded by MVK (Q03426); activated by (2E,6E)-farnesyl diphosphate (allosteric); inhibited by geranyl diphosphate
5. ATP + (R)-5-phosphomevalonate => ADP + phosphate + isopentenyl phosphate + CO2 (EC 4.1.1.99)
   enzyme: phosphomevalonate decarboxylase [Haloferax volcanii], encoded by mvaD (HVO_1412)
6. isopentenyl phosphate + ATP => isopentenyl diphosphate + ADP (EC 2.7.4.26)
   enzyme: isopentenyl phosphate kinase [Thermoplasma acidophilum], encoded by ipkA (Ta0103); inhibited by ADP (competitive)
   enzyme: isopentenyl phosphate kinase [Methanocaldococcus jannaschii], encoded by ipkA (MJ0044)
   enzyme: isopentenyl phosphate kinase [Haloferax volcanii], encoded by ipkA (HVO_2762)
7. isopentenyl diphosphate <=> prenyl diphosphate (EC 5.3.3.2)
   enzyme: IPP isomerase [Saccharomyces cerevisiae], encoded by IDI1 (YPL117C); located in cytoplasm
   enzyme: isopentenyl diphosphate isomerase [Arabidopsis thaliana], encoded by IPP2 (At3g02780), IPP1 (At5g16440)
   enzyme: isopentenyl-diphosphate delta-isomerase [Homo sapiens], encoded by IDI1 (Q13907); activated by Mg2+ (allosteric); located in peroxisome
   enzyme: isopentenyl-diphosphate Δ-isomerase [Escherichia coli], encoded by idi (b2889); cofactors: Zn2+, Mg2+; inhibited by bromohydrin of isopentenyl pyrophosphate, iodoacetamide; located in cytosol
   enzyme: isopentenyl-diphosphate delta-isomerase [Homo sapiens], encoded by IDI2 (Q9BXS1); located in peroxisome
   enzyme: isopentenyl-diphosphate δ-isomerase [Sulfolobus shibatae], encoded by fni (J5U23_00185); cofactors: Mg2+, FMN
   enzyme: isopentenyl pyrophosphate isomerase, gene not recorded
   enzyme: IPP isomerase [Halobacterium sp. NRC-1], encoded by idiA (A0A4D6GUU4)
   enzyme: IPP isomerase [Methanocaldococcus jannaschii], encoded by fni (MJ0862)

Genes (39): PS417_10515, ACAT1, mvaE, thlA1, phbA, bktB, Msed_0656, atoB, phaA, ACAT2, thl, Mpe_A3367, ERG10, AACT2, AACT1, HMGCS1, HMGCS2, mvaS, Hcs1, hmgS, BAP1, hmgB, HMGCR, HMG1, hmgA, HMG2, mvaA, mvk, ERG12, MVK, mvaD, ipkA, IDI1, IPP2, idi, IDI2, fni, IPP1, idiA

This is the pathway mevalonate pathway II (haloarchaea)

Identifier: PWY-6174
Synonyms: isoprenoid pathway; MVA pathway; isopentenyl diphosphate biosynthesis - mevalonate dependent
Pathway class: Mevalonate Pathways
Expected taxonomic range: Chloroflexi; Halobacteria
Key reactions: phosphomevalonate decarboxylase
